F7
Type: protein
Organism: Homo sapiens
Identifier: P08709
Protein name: Coagulation factor VII

Curated causal relations that act on it:
1. F2 (Prothrombin) up-regulates the activity of F7.
  Evidence (PMID 29880919; Homo sapiens, blood plasma): Thrombin also activates the cofactors FVIII (to FVIIIa) and FV (to FVa) and activates platelets such that they provide a procoagulant membrane surface to which these proteins then bind
2. GGCX (Vitamin K-dependent gamma-carboxylase) up-regulates the activity of F7 by carboxylation.
  Evidence (PMID 31226734; Homo sapiens): Thus, vitamin K acts as a cofactor for GGCX via the vitamin K cycle and exerts physiological effects through its regulation of VKDPs [29]. More than 20 VKDPs have been found. Osteocalcin promotes bone formation, and blood coagulation factors II, VII, IX, and X activate blood coagulation. Matrix Gla protein suppresses cardiovascular calcification, and brain-expressed Gas 6 promotes neural differentiation [29]. GGCX is an enzyme that converts glutamic acid (Glu) residues to Gla residues, so that the Gla-containing proteins can exert various physiological actions such as blood coagulation and bone formation.
3. F10 (Coagulation factor X) up-regulates the activity of F7 by cleavage at Arg212 (NASKPQGrIVGGKVC).
  Evidence (PMID 12524220; Homo sapiens, blood plasma): The factor VII zymogen is cleaved at arginine 152 by a variety of proteases, including thrombin, factor IXa, factor Xa, and factor VIIa–tissue factor to produce the serine protease factor VIIa.
4. F9 (Coagulation factor IX) up-regulates the activity of F7 by cleavage at Arg212 (NASKPQGrIVGGKVC).
  Evidence (PMID 12524220; Homo sapiens, blood plasma): The factor VII zymogen is cleaved at arginine 152 by a variety of proteases, including thrombin, factor IXa, factor Xa, and factor VIIa–tissue factor to produce the serine protease factor VIIa.
5. Factor FVIIa:TF (complex: F7, F3) up-regulates the activity of F7 by cleavage at Arg212 (NASKPQGrIVGGKVC).
  Evidence (PMID 12524220; Homo sapiens, blood plasma): The factor VII zymogen is cleaved at arginine 152 by a variety of proteases, including thrombin, factor IXa, factor Xa, and factor VIIa–tissue factor to produce the serine protease factor VIIa.
6. HPN (Serine protease hepsin) up-regulates the activity of F7 by cleavage at Arg212 (NASKPQGrIVGGKVC).
  Evidence (PMID 7814421; in vitro): Hepsin, a putative membrane-associated serine protease, activates human factor VII and initiates a pathway of blood coagulation on the cell surface leading to thrombin formation In contrast, an activation cleavage site factor VII mutant, R152E factor VII, was not cleaved by hepsin-transfected cells, suggesting that factor VII and S344A factor VII were activated on these cells by cleavage of the Arg152-Ile153 peptide bond. I
7. PROC (Vitamin K-dependent protein C) down-regulates the activity of F7 by cleavage.
  Evidence (PMID 29880919; Homo sapiens, blood plasma): Activated protein C (APC), which cleaves and inactivates both FVIIIa and FVa, thereby shutting down both the tenase and prothrombinase complexes